AXIN2: pathway-derived functional interactions
Reactome functional interaction network. Organism: Homo sapiens.

- AXIN2 acts on [catalysis, shared input] RPS27A, UBA52, UBB, UBC.
- AXIN2 is acted on by [catalysis] ADRM1, PSMA1, PSMA2, PSMA3, PSMA4, PSMA5, PSMA6, PSMA7, PSMB1, PSMB2, PSMB3, PSMB4, PSMB5, PSMB6, PSMB7, PSMC1, PSMC2, PSMC3, PSMC4, PSMC5, PSMC6, PSMD1, PSMD11, PSMD12, PSMD13, PSMD14, PSMD2, PSMD3, PSMD6, PSMD7, PSMD8, SEM1, USP34.
- AXIN2 is acted on by [expression control] EP300, TCF7L2.
- AXIN2 is functionally linked, without direction, to [same complex, shared input] RNF146, SMURF2, TNKS, TNKS2.
- AXIN2 is functionally linked, without direction, to [same complex] APC, CTNNB1, GSK3A, GSK3B.